Organism: Saccharomyces cerevisiae (strain ATCC 204508 / S288c) (Baker's yeast)

Sub-pathway: geranyl diphosphate from dimethylallyl diphosphate and isopentenyl diphosphate
Step 1 of 1: Geranylgeranyl pyrophosphate synthase BTS1, gene BTS1 (YPL069C), UniProt Q12051, EC 2.5.1.-, 2.5.1.1, 2.5.1.29, 2.5.1.10
  isopentenyl diphosphate + dimethylallyl diphosphate = (2E)-geranyl diphosphate + diphosphate [RHEA:22408]
  isopentenyl diphosphate + (2E)-geranyl diphosphate = (2E,6E)-farnesyl diphosphate + diphosphate [RHEA:19361]
  isopentenyl diphosphate + (2E,6E)-farnesyl diphosphate = (2E,6E,10E)-geranylgeranyl diphosphate + diphosphate [RHEA:17653] PMID:7665600
  Cofactors: Mg(2+)
  Location: Cytoplasm
Step 1 of 1: Farnesyl pyrophosphate synthase, gene ERG20 (YJL167W), UniProt P08524, EC 2.5.1.10, 2.5.1.1
  isopentenyl diphosphate + dimethylallyl diphosphate => (2E)-geranyl diphosphate + diphosphate [RHEA:22408] PMID:8096487
  isopentenyl diphosphate + (2E)-geranyl diphosphate => (2E,6E)-farnesyl diphosphate + diphosphate [RHEA:19361] PMID:8096487
  Cofactors: Mg(2+)
  Evidence for the pathway: experimental (PMID:8096487)

Pathway: geranyl diphosphate biosynthesis (isoprenoid biosynthesis) in Saccharomyces cerevisiae (strain ATCC 204508 / S288c) (Baker's yeast).
